Reaction: N-acetyl-L-glutamate (MNXM1370620) [side 1] = N-acetyl-L-glutamate (MNXM1370620) [side 2]
Mass and charge balanced. Transport between compartments.
Compounds:
- N-acetyl-L-glutamate (MNXM1370620; chebi:44337), C7H9NO5, charge -2, SMILES CC(=O)N[C@@H](CCC(=O)[O-])C(=O)[O-]

The same reaction in each source database:
- BiGG: N-Acetyl-L-glutamate [extracellular] = N-Acetyl-L-glutamate [cytosol]
- BiGG: N-Acetyl-L-glutamate [mitochondrion] = N-Acetyl-L-glutamate [cytosol]
- BiGG: N-Acetyl-L-glutamate [model boundary] = N-Acetyl-L-glutamate [extracellular]
- VMH: N-acetyl-L-glutamate(2-) [cytosol] => N-acetyl-L-glutamate(2-) [extracellular]
- VMH: N-acetyl-L-glutamate(2-) [cytosol] => N-acetyl-L-glutamate(2-) [mitochondrion]

Names: Transport of N-Acetyl-L-Glutamate, Diffusion; Transport of N-Acetyl-L-Glutamate, Mitochondrial; Exchange of N-Acetyl-L-Glutamate

Source identifiers: BiGG ACGLUtd, BiGG ACGLUtm, BiGG EX_acglu_e, VMH ACGLUtd, VMH ACGLUtm
MetaNetX MNXR154195
